N-arachidonylglycine
Mus musculus, Comparative Toxicogenomics Database, MeSH C465623

Effects on cell and tissue processes:
- [3-(2-hydroxy-4-(1,1-dimethylheptyl)phenyl)-4-(3-hydroxypropyl)cyclohexanol affects arachidonic acid metabolic process] which results in decreased abundance of N-arachidonylglycine, in Corpus Striatum (PMID 30542263)
- [3-(2-hydroxy-4-(1,1-dimethylheptyl)phenyl)-4-(3-hydroxypropyl)cyclohexanol affects arachidonic acid metabolic process] which results in decreased abundance of N-arachidonylglycine, in Hippocampus (PMID 30542263)
- [3-(2-hydroxy-4-(1,1-dimethylheptyl)phenyl)-4-(3-hydroxypropyl)cyclohexanol affects arachidonic acid metabolic process] which results in decreased abundance of N-arachidonylglycine, in Cerebellum (PMID 30542263)
- [3-(2-hydroxy-4-(1,1-dimethylheptyl)phenyl)-4-(3-hydroxypropyl)cyclohexanol affects arachidonic acid metabolic process] which results in decreased abundance of N-arachidonylglycine, in Thalamus (PMID 30542263)
- [3-(2-hydroxy-4-(1,1-dimethylheptyl)phenyl)-4-(3-hydroxypropyl)cyclohexanol affects arachidonic acid metabolic process] which results in decreased abundance of N-arachidonylglycine, in Cerebral Cortex (PMID 30542263)
- [3-(2-hydroxy-4-(1,1-dimethylheptyl)phenyl)-4-(3-hydroxypropyl)cyclohexanol affects arachidonic acid metabolic process] which results in decreased abundance of N-arachidonylglycine, in Hypothalamus (PMID 30542263)
- [3-(2-hydroxy-4-(1,1-dimethylheptyl)phenyl)-4-(3-hydroxypropyl)cyclohexanol affects arachidonic acid metabolic process] which results in decreased abundance of N-arachidonylglycine, in Mesencephalon (PMID 30542263)
- GPR55 protein promotes the reaction [N-arachidonylglycine affects calcium-mediated signaling], in Cerebral Cortex, Neurons, Cells, Cultured (PMID 29630867)
- N-arachidonylglycine affects calcium-mediated signaling, in Cerebral Cortex, Neurons, Cells, Cultured (PMID 29630867)
- GPR55 protein promotes the reaction [N-arachidonylglycine promotes the reaction [Zinc results in increased intracellular signal transduction]], in Cerebral Cortex, Neurons, Cells, Cultured (PMID 29630867)
- N-arachidonylglycine promotes the reaction [Zinc results in increased intracellular signal transduction], in Cerebral Cortex, Neurons, Cells, Cultured (PMID 29630867)
- N-arachidonylglycine results in increased large conductance calcium-activated potassium channel activity, in Aorta, Endothelium (PMID 29355732)
- paxilline inhibits the reaction [N-arachidonylglycine results in increased large conductance calcium-activated potassium channel activity], in Aorta, Endothelium (PMID 29355732)
- [[HU 308 co-treated with lipopolysaccharide, E. coli O26-B6] affects lipid metabolic process] which results in decreased abundance of N-arachidonylglycine, in Eye (PMID 30232034)
- N-arachidonylglycine results in increased membrane depolarization, in Aorta, Endothelial Cells (PMID 29355732)
- paxilline inhibits the reaction [N-arachidonylglycine results in increased membrane depolarization], in Aorta, Endothelial Cells (PMID 29355732)
- N-arachidonylglycine results in increased membrane hyperpolarization, in Aorta, Endothelial Cells (PMID 29355732)
- N-arachidonylglycine results in increased negative regulation of store-operated calcium entry, in Cerebral Cortex, Neurons, Cells, Cultured (PMID 29630867)
- N-arachidonylglycine affects positive regulation of cell death, in Embryo, Mammalian, Cell Line, Tumor (PMID 23552853)
- N-arachidonylglycine promotes the reaction [Thapsigargin results in increased positive regulation of release of sequestered calcium ion into cytosol], in Cerebral Cortex, Neurons, Cells, Cultured (PMID 29630867)
- N-arachidonylglycine results in increased release of sequestered calcium ion into cytosol by endoplasmic reticulum, in Cerebral Cortex, Neurons, Cells, Cultured (PMID 29630867)
- N-arachidonylglycine affects response to toxic substance, in Embryo, Mammalian, Cell Line, Tumor (PMID 23552853)
- methyl-beta-cyclodextrin inhibits the reaction [N-arachidonylglycine inhibits the reaction [Norepinephrine results in increased vasoconstriction]], in Aorta, Thoracic (PMID 29355732)
- N-arachidonylglycine inhibits the reaction [Norepinephrine results in increased vasoconstriction], in Aorta, Thoracic (PMID 29355732)
